MEOX2 (mesenchyme homeobox 2)
Homo sapiens, CollecTRI2

Regulator class: DNA-binding transcription factor
Content: signed links from curated resources and from text mining of abstracts (ExTRI2); counts in brackets are statements of an increase or a decrease

Activated targets (20):
- BAX (BCL2 associated X, apoptosis regulator): ExTRI2, GEREDB (3 up, 0 down); PMID 18028807, 21122291, 9649428
- CASP3 (caspase 3): ExTRI2; PMID 29940775
- CDKN1A (cyclin dependent kinase inhibitor 1A): ExTRI2, HTRI, GOA (15 up, 0 down); PMID 17074759, 10562309, 22206000, 19383287, 18187669, 12842453
- CDKN2A (cyclin dependent kinase inhibitor 2A): ExTRI2, HTRI (6 up, 0 down); PMID 19340300, 18187669, 22206000
- CDKN2B (cyclin dependent kinase inhibitor 2B): ExTRI2 (2 up, 0 down); PMID 18187669
- CDKN3 (cyclin dependent kinase inhibitor 3): ExTRI2; PMID 27966787
- EGFR (epidermal growth factor receptor): ExTRI2 (3 up, 0 down); PMID 34844838
- EPHB2 (EPH receptor B2): ExTRI2; PMID 34844838
- GLI1 (GLI family zinc finger 1): ExTRI2; PMID 34844838, 28978016
- ITGA2 (integrin subunit alpha 2): ExTRI2; PMID 12691261
- ITPR1 (inositol 1,4,5-trisphosphate receptor type 1): ExTRI2; PMID 32320395
- KLF4 (KLF transcription factor 4): ExTRI2; PMID 36017822
- LRP1 (LDL receptor related protein 1): ExTRI2 (2 up, 0 down); PMID 17430246, 16116430
- MYF5 (myogenic factor 5): ExTRI2, GEREDB (3 up, 0 down); PMID 19757389, 26538636, 10403250, 17301086
- MYOD1 (myogenic differentiation 1): ExTRI2; PMID 10403250
- NANOG (Nanog homeobox): ExTRI2; PMID 36017822
- NKX3-2 (NK3 homeobox 2): ExTRI2; PMID 15024065
- NRAV (negative regulator of antiviral response): ExTRI2; PMID 37950445
- PAX3 (paired box 3): ExTRI2; PMID 10403250
- SCN1A (sodium voltage-gated channel alpha subunit 1): ExTRI2; PMID 31265868

Repressed targets (17):
- MMP2 (matrix metallopeptidase 2): ExTRI2; PMID 24737425
- XIAP (X-linked inhibitor of apoptosis): ExTRI2; PMID 29940775
- CSF1 (colony stimulating factor 1): ExTRI2; PMID 21958845
- PENK (proenkephalin): ExTRI2; PMID 35029322
- RAP1A (RAP1A, member of RAS oncogene family): ExTRI2 (0 up, 2 down); PMID 27508012
- AKT1 (AKT serine/threonine kinase 1): ExTRI2 (1 up, 1 down); PMID 34844838, 29940775
- ZEB2 (zinc finger E-box binding homeobox 2): ExTRI2 (1 up, 3 down); PMID 25445500, 24155330
- IL1B (interleukin 1 beta): ExTRI2; PMID 26041434
- BCL2 (BCL2 apoptosis regulator): ExTRI2, GEREDB (0 up, 3 down); PMID 18028807, 21122291, 9649428
- TP53 (tumor protein p53): ExTRI2; PMID 25280940
- FAS (Fas cell surface death receptor): ExTRI2 (0 up, 2 down); PMID 25239227
- MYC (MYC proto-oncogene, bHLH transcription factor): ExTRI2; PMID 29940775
- BMPR2 (bone morphogenetic protein receptor type 2): ExTRI2 (0 up, 2 down); PMID 19409885
- PCNA (proliferating cell nuclear antigen): ExTRI2; PMID 24737425
- JUN (Jun proto-oncogene, AP-1 transcription factor subunit): ExTRI2; PMID 21172149
- NPY (neuropeptide Y): ExTRI2; PMID 35029322
- FOS (Fos proto-oncogene, AP-1 transcription factor subunit): ExTRI2; PMID 21172149

Targets with no sign in the literature, given a positive sign by the database's default rules (2):
- CTSS (cathepsin S): ExTRI2; PMID 35436995
- SKA2 (spindle and kinetochore associated complex subunit 2): ExTRI2; PMID 20470754
